FOXD3: pathway-derived functional interactions
Reactome functional interaction network. Organism: Homo sapiens.

FOXD3 inhibits (-) and is acted on by [activation, inhibition] CREB1, CTNNB1, EDN1, EDN3, EDNRB, LEF1, MITF, SOX10.
FOXD3 is acted on by [activation, same complex, shared input] PAX3.
FOXD3 is acted on by [expression control] SUZ12.
FOXD3 is functionally linked, without direction, to [same reaction] ALX3, SOX2.